Pathway: CTP biosynthesis via de novo pathway
Organism: Alteromonas mediterranea (strain DSM 17117 / CIP 110805 / LMG 28347 / Deep ecotype)

Class: Pyrimidine metabolism

Sub-pathway: CTP from UDP
Step 2 of 2: CTP synthase, gene pyrG (MADE_1004720), UniProt B4RVU4, EC 6.3.4.2
  UTP + L-glutamine + ATP + H2O = CTP + L-glutamate + ADP + phosphate + 2 H(+) [RHEA:26426]
  L-glutamine + H2O = L-glutamate + NH4(+) [RHEA:15889]
  UTP + NH4(+) + ATP = CTP + ADP + phosphate + 2 H(+) [RHEA:16597]
  Regulation: Allosterically activated by GTP, when glutamine is the substrate; GTP has no effect on the reaction when ammonia is the substrate. The allosteric effector GTP functions by stabilizing the protein conformation that binds the tetrahedral intermediate(s) formed during glutamine hydrolysis. Inhibited by the product CTP, via allosteric rather than competitive inhibition.
  Evidence for the pathway: by sequence model
